# cimaterol
Type: synthetic organic

Targets:
1. β3-adrenoceptor [Adrb3] (agonist; pEC50 7.1; mouse; PMID 7921620)
2. β3-adrenoceptor [Adrb3] (agonist; pKi 6.8; mouse; PMID 7921620)